Psilocybin
organism not stated, Comparative Toxicogenomics Database, MeSH D011562

Interactions in context:
- Psilocybin binds to and results in increased activity of HTR2A protein (PMID 12496954)
